an N-methylated OphMA peptide (cpd47701) in ModelSEED biochemistry

formula C99H164N20O25RS, charge -1; SMILES *[NH+]1CCC[C@H]1C(=O)N[C@@H](Cc1c[nH]c2ccccc12)C(=O)N(C)[C@H](C(=O)N[C@H](C(=O)N(C)[C@H](C(=O)N(C)[C@H](C(=O)N(C)CC(=O)N(C)[C@H](C(=O)N(C)[C@H](C(=O)N(C)CC(=O)N[C@H](C(=O)N(C)[C@H](C(=O)N(C)CC(=O)N[C@@H](CO)C(=O)N[C@H](C(=O)N[C@@H](CCSC)C(=O)N[C@@H](CO)C(=O)N[C@H](C(=O)N[C@@H](CCC(=O)[O-])C(=O)[O-])[C@@H](C)O)C(C)C)[C@@H](C)CC)C(C)C)[C@@H](C)CC)C(C)C)C(C)C)C(C)C)[C@@H](C)CC)C(C)C

MetaCyc CPD-23388

Formed in:
- 9 S-Adenosyl-L-methionine + an OphMA peptide <=> 9 S-Adenosyl-homocysteine + 9 H+ + an N-methylated OphMA peptide (rxn60029)
Consumed in:
- H2O + an N-methylated OphMA peptide <=> omphalotin A + a cleaved OphMA peptide + SVMSTE hexapeptide (rxn57082)